Possible Homo sapiens genes, matched automatically to the figure's text: HMGB1, TLR4, CD86, CD80

Caption: Immunogenic tumor cell death and cancer immunity cycle.Immunogenic tumor cell death (ICD) is the concept of activating dendritic cells through damage-associated molecular patterns (DAMPs) such as high-mobility group box 1 (HMGB1) and calreticulin. The cancer immunity cycle is activated by ICD, resulting in the induction of cytotoxic T lymphocytes (CTLs). DAMPs are produced when tumor cells undergo apoptosis under certain conditions and activate immature dendritic cells. Activated immature dendritic cells uptake tumor antigens and become mature dendritic cells that present tumor antigens to CTLs. Antigen-presenting mature dendritic cells induce CTLs (induction phase), however, the CTLA-4 pathway inhibits the interaction between mature dendritic cells and CTLs. Anti-CTLA-4 monoclonal antibody (mAb) blocks this inhibition and enhances the induction of CTLs. In the tumor microenvironment, CTLs attack tumor cells; however, the PD-1 pathway blocks the interaction between CTLs and tumor cells. Anti-PD-1 mAb blocks this inhibition and enhances the cytotoxicity of CTLs. RAGE, receptor for advanced glycation end products; TLR4, toll-like receptor 4
Paper: Development of combinatorial immunotherapy for patients with advanced gastric cancer from the perspective of immunosuppressive mechanisms in the tumor microenvironment. Kosaku Mimura, et al. Fukushima J Med Sci. 2025 Sep 2;72(1). PMC12861317, F1
Pathway figure: Immunogenic tumor cell death and cancer immunity cycle
